An enzyme class
Reactions measured:
- S-Adenosyl-L-methionine + Apigenin <-> S-Adenosyl-L-homocysteine + Acacetin
- S-Adenosyl-L-methionine + Genistein <-> S-Adenosyl-L-homocysteine + Prunetin
- S-Adenosyl-L-methionine + Kaempferol <-> S-Adenosyl-L-homocysteine + Kaempferide
- S-Adenosyl-L-methionine + 4-Hydroxyflavanone <-> S-Adenosyl-L-homocysteine + 4-Methoxyflavanone

EC 2.1.1.155, kaempferol 4'-O-methyltransferase (SABIO-RK enzyme)
Other names: S-adenosyl-L-methionine:kaempferol 4'-O-methyltransferase; S-adenosyl-L-methionine:flavonoid 4'-O-methyltransferase; F 4'-OMT
Class: Transferases > Transferring one-carbon groups > Methyltransferases